A compound

## Properties
  Formula: C9H12NO6P
  Exact mass: 261.0402
  Mol weight: 261.17

The compound described above: Phosphotyrosine
KEGG compound C06501
Also called: Phosphonotyrosine

## Cross-references
  CAS: 21820-51-9
  PubChem: 8732
  PDB-CCD: PTR[PDBj]
  NIKKAJI: J208.898C
